GW 501516
organism not stated, Comparative Toxicogenomics Database, MeSH C425931

GW 501516 results in increased activity of protein:
- PPARD (PMID 21484566)

Interactions in context:
- GW 501516 promotes the reaction [IL1B protein results in increased secretion of IL1RN protein] (PMID 15751073)
- GW 501516 binds to and results in increased activity of PPARD protein (PMID 16574099, 17341418, 19201410)
